Slc44a4
Organism: Mus musculus
Protein name: Choline transporter-like protein 4

Ligands in cell-cell communication lists:
1. Choline: listed by MEBOCOST; metabolite transporter